Reaction: 2,4-Dichloro-2,5-dihydro-5-oxofuran-2-acetate <=> cis-2-Chloro-4-carboxymethylenebut-2-en-1,4-olide + Hydrochloric acid
KEGG reaction R10097

## Equation
2,4-Dichloro-2,5-dihydro-5-oxofuran-2-acetate <=> cis-2-Chloro-4-carboxymethylenebut-2-en-1,4-olide + Hydrochloric acid

## Compounds
* Hydrochloric acid (C01327, HCl)
* 2,4-Dichloro-2,5-dihydro-5-oxofuran-2-acetate (C04625, C6H4Cl2O4)
* cis-2-Chloro-4-carboxymethylenebut-2-en-1,4-olide (C04706, C6H3ClO4)

## Substrate-product pairs
* 2,4-Dichloro-2,5-dihydro-5-oxofuran-2-acetate / cis-2-Chloro-4-carboxymethylenebut-2-en-1,4-olide (RC01167)

## Comment
* spontaneous (following R04345)
